MNXR179226: Diacylglycerol kinase (S. typhimurium)

Reaction: 1,2 diacylglycerol (S. typhimurium) + 50 ATP = 50 ADP + Phosphatidate (S. typhimurium)
Not balanced or not checked.
Compounds:
- 1,2 diacylglycerol (S. typhimurium) (MNXM174299; seedM:cpd29706)
- ATP (MNXM3; chebi:30616), C10H12N5O13P3, charge -4, SMILES NC1=NC=NC2=C1N=CN2[C@@H]1O[C@H](COP(=O)([O-])OP(=O)([O-])OP(=O)([O-])[O-])[C@@H](O)[C@H]1O
- ADP (MNXM40333; chebi:456216), C10H12N5O10P2, charge -3, SMILES NC1=NC=NC2=C1N=CN2[C@@H]1O[C@H](COP(=O)([O-])OP(=O)([O-])[O-])[C@@H](O)[C@H]1O
- Phosphatidate (S. typhimurium) (MNXM600097; seedM:cpd29721)

The same reaction in each source database:
- ModelSEED rxn30475 (Diacylglycerol kinase (S. typhimurium); DAGK2_ST): ATP + 0.02 1,2 diacylglycerol (S. typhimurium) = ADP + H+ + 0.02 Phosphatidate (S. typhimurium)
